Pathway: L-methionine biosynthesis via de novo pathway
Organism: Lactiplantibacillus plantarum (strain ATCC BAA-793 / NCIMB 8826 / WCFS1) (Lactobacillus plantarum)

Class: Amino-acid biosynthesis

Sub-pathway: L-methionine from L-homocysteine (MetE route)
Step 1 of 1: 5-methyltetrahydropteroyltriglutamate--homocysteine methyltransferase, gene metE (lp_1375), UniProt Q88X63, EC 2.1.1.14
  5-methyltetrahydropteroyltri-L-glutamate + L-homocysteine = tetrahydropteroyltri-L-glutamate + L-methionine [RHEA:21196]
  Cofactors: Zn(2+)
  Function: Catalyzes the transfer of a methyl group from 5-methyltetrahydrofolate to homocysteine resulting in methionine formation.
  Evidence for the pathway: by sequence model
